Variant: CYP2B6 polymorphism for poor drug metabolism
KEGG variant 1555v1, Homo sapiens
Type: 
Gene: CYP2B6  cytochrome P450 family 2 subfamily B member 6

[Variations]
* *6 mutation Q172H; ClinVar: 29671; dbSNP: rs3745274
* *6 mutation K262R; ClinVar: 120171; dbSNP: rs2279343
* *18 mutation I328T; ClinVar: 225985; dbSNP: rs28399499

[References]
* Martiny VY and Miteva MA. Advances in molecular modeling of human cytochrome P450 polymorphism. J Mol Biol 425:3978-92 (2013) doi:10.1016/j.jmb.2013.07.010
